Relations of Homo sapiens PFKFB2 in PhosphoSitePlus, through Pathway Commons

PFKFB2 has its phosphorylation controlled by AKT1 [PMID 12853467, 17924679, 18220336, 18669648, 18715874, 19276368 and 41 more]; PRKAA1 [PMID 12853467, 17924679, 18220336, 18669648, 18715874, 19276368 and 39 more]; PRKACA [PMID 12853467, 17924679, 18220336, 18669648, 18715874, 19276368 and 39 more].